Oas1h (MGI:MGI:2180853)
Organism: Mus musculus
Type: Gene Ontology causal activity model

Annotated activities:
- Oas1h has double-stranded RNA binding [PMID 12396720]